FASN
Type: protein
Organism: Homo sapiens
Identifier: P49327
Protein name: Fatty acid synthase

Curated causal relations that act on it:
- NADPH(4-) (small molecule) up-regulates the activity of FASN by binding.
  Evidence (PMID 34765544; Homo sapiens): We determined that FASN inhibitor treatment resulted in NADPH accumulation and inhibition of PGDH enzyme activity. NADPH is a cofactor utilized by FASN, also a known allosteric inhibitor of PGDH.
- HACD (protein family: HACD1, HACD4, HACD2, HACD3) up-regulates the activity of FASN by chemical activation.
  Evidence (PMID 18554506; Homo sapiens): Very long-chain fatty acids are produced through a four-step cycle. However, the 3-hydroxyacyl-CoA dehydratase catalyzing the third step in mammals has remained unidentified. Mammals have four candidates, HACD1-4, based on sequence similarities to the recently identified yeast Phs1, although HACD3 and HACD4 share relatively weak similarity. We demonstrate that all four of these human proteins are indeed 3-hydroxyacyl-CoA dehydratases,
- HACD1 (Very-long-chain (3R)-3-hydroxyacyl-CoA dehydratase 1) up-regulates the activity of FASN by chemical activation.
  Evidence (PMID 18554506; Homo sapiens): Very long-chain fatty acids are produced through a four-step cycle. However, the 3-hydroxyacyl-CoA dehydratase catalyzing the third step in mammals has remained unidentified. Mammals have four candidates, HACD1-4, based on sequence similarities to the recently identified yeast Phs1, although HACD3 and HACD4 share relatively weak similarity. We demonstrate that all four of these human proteins are indeed 3-hydroxyacyl-CoA dehydratases,
- HACD2 (Very-long-chain (3R)-3-hydroxyacyl-CoA dehydratase 2) up-regulates the activity of FASN by chemical activation.
  Evidence (PMID 18554506; Homo sapiens): Very long-chain fatty acids are produced through a four-step cycle. However, the 3-hydroxyacyl-CoA dehydratase catalyzing the third step in mammals has remained unidentified. Mammals have four candidates, HACD1-4, based on sequence similarities to the recently identified yeast Phs1, although HACD3 and HACD4 share relatively weak similarity. We demonstrate that all four of these human proteins are indeed 3-hydroxyacyl-CoA dehydratases,
- HACD3 (Very-long-chain (3R)-3-hydroxyacyl-CoA dehydratase 3) up-regulates the activity of FASN by chemical activation.
  Evidence (PMID 18554506; Homo sapiens): Very long-chain fatty acids are produced through a four-step cycle. However, the 3-hydroxyacyl-CoA dehydratase catalyzing the third step in mammals has remained unidentified. Mammals have four candidates, HACD1-4, based on sequence similarities to the recently identified yeast Phs1, although HACD3 and HACD4 share relatively weak similarity. We demonstrate that all four of these human proteins are indeed 3-hydroxyacyl-CoA dehydratases,
- HACD4 (Very-long-chain (3R)-3-hydroxyacyl-CoA dehydratase 4) up-regulates the activity of FASN by chemical activation.
  Evidence (PMID 18554506; Homo sapiens): Very long-chain fatty acids are produced through a four-step cycle. However, the 3-hydroxyacyl-CoA dehydratase catalyzing the third step in mammals has remained unidentified. Mammals have four candidates, HACD1-4, based on sequence similarities to the recently identified yeast Phs1, although HACD3 and HACD4 share relatively weak similarity. We demonstrate that all four of these human proteins are indeed 3-hydroxyacyl-CoA dehydratases,
- HDAC3 (Histone deacetylase 3) stabilizes FASN by deacetylation.
  Evidence (PMID 27758890; Homo sapiens, HEK-293 cell): Overexpression of HA-HDAC3 decreased the acetylation level of endogenous FASN by 35% in HEK293T cells, while the expression of a catalytic inactive mutant HDAC3Y298H (38) failed to reduce FASN acetylation (Fig. 4C). Conversely, HDAC3 knockdown increased the acetylation level of endogenous FASN by >1.5-fold in HEK293T cells
- ERBB2 (Receptor tyrosine-protein kinase erbB-2) up-regulates the activity of FASN by phosphorylation.
  Evidence (PMID 27692180; Homo sapiens): Conversely, HER2 directly phosphorylates and activates FASN, while it also promotes FASN gene expression ( xref ; xref ). Conversely, HER2 directly phosphorylates and activates FASN, while it also promotes FASN gene expression.
- SREBF1 (Sterol regulatory element-binding protein 1) increases the expression of FASN by transcriptional regulation.
  Evidence (PMID 20373869; Homo sapiens): Ultimately, both the AKT and MAPK transduction pathways regulate FASN expression through the modulation of expression of sterol regulatory element-binding protein (SREBP)-1c, which binds to regulatory elements in the FASN promoter. Proto-oncogene FBI-1 (Pokemon), a transcription factor of the bric--brac tramtrack broad complex/pox viruses and zinc fingers (BTB/POZ) domain family, interacts directly with SREBP-1c through its DNA-binding domain to synergistically activate the transcription of FASN
  Evidence (PMID 16308421; Homo sapiens): Well-described targets of srebp-1 and the carbohydrate response element binding protein (chrebp), which include the following: fatty acid synthase (fas), acetyl coa carboxylase (acc1), and liver pyruvate kinase (l-pk)
- KAT8 (Histone acetyltransferase KAT8) destabilizes FASN by acetylation.
  Evidence (PMID 27758890; Homo sapiens, HEK-293 cell): Overexpression of Myc-KAT8 increased the acetylation level of endogenous FASN by 2.2-fold (Fig. 3C). In contrast, knockdown of KAT8 decreased endogenous FASN acetylation by as much as 55%
- TRIM21 (E3 ubiquitin-protein ligase TRIM21) destabilizes FASN by ubiquitination.
  Evidence (PMID 27758890; Homo sapiens, HEK-293 cell): FASN acetylation enhanced its association with the E3 ubiquitin ligase TRIM21. Acetylation destabilized FASN and resulted in decreased de novo lipogenesis and tumor cell growth. FASN acetylation was frequently reduced in human hepatocellular carcinoma samples, which correlated with increased HDAC3 expression and FASN protein levels.